GMP biosynthesis in Streptococcus pyogenes serotype M3 (strain SSI-1)

Class: Purine metabolism

Sub-pathway: GMP from XMP (L-Gln route)
Step 1 of 1: GMP synthase [glutamine-hydrolyzing], gene guaA (SPs1045), UniProt P0DB55, EC 6.3.5.2
  XMP + L-glutamine + ATP + H2O = GMP + L-glutamate + AMP + diphosphate + 2 H(+) [RHEA:11680]
  Evidence for the pathway: by sequence model
